Reaction: S-Adenosyl-L-methionine + 1-(2-Methoxy-3,5-dichloro-4,6-dihydroxyphenyl)hexan-1-one <-> S-Adenosyl-L-homocysteine + 1-(2,4-Dimethoxy-3,5-dichloro-6-hydroxyphenyl)hexan-1-one (SABIO-RK)
MetaNetX Reaction: MNXR132087

Dictyostelium discoideum: Methyltransferases (EC 2.1.1), dmtA (Q8T638). Source: The biosynthesis of differentiation-inducing factor, a chlorinated signal molecule regulating Dictyostelium development (PMID 9446571).
  - S-Adenosyl-L-methionine + 1-(2-Methoxy-3,5-dichloro-4,6-dihydroxyphenyl)hexan-1-one => S-Adenosyl-L-homocysteine + 1-(2,4-Dimethoxy-3,5-dichloro-6-hydroxyphenyl)hexan-1-one; pH 7.5, 25 °C; concentration(S-Adenosyl-L-methionine) 1e-06 M, Km(1-(2-Methoxy-3,5-dichloro-4,6-dihydroxyphenyl)hexan-1-one) 1.77e-05 M